Type: protein
Organism: Homo sapiens

Targets:
1. [this protein] up-regulates Neurite_outgrowth (phenotype) (indirect). PMID 27822498
2. [this protein] increases the expression of CDH2 by transcriptional regulation (indirect). PMID 27822498
3. [this protein] increases the expression of ITGB1 by transcriptional regulation (indirect). PMID 27822498

Regulator: NEXMIF
Identifier: Q5QGS0
Protein name: Neurite extension and migration factor